Kinetic measurements of one enzymatic reaction
Homo sapiens:
  - forward direction; rate law Michaelis-Menten; recombinant; pH 7.5; concentration(Na+) 0.1 M, Km(L-Lactate) 0.000184 ± 8e-06 M

Reaction: Na+ + L-Lactate <-> L-Lactate + Na+ (SABIO-RK)